Reaction: gamma-Linolenoyl-[glycerolipid] + 2 Ferricytochrome b5 + 2 H2O = 2 Ferrocytochrome b5 + O2 + Linoleoyl-[glycerolipid]
Not balanced or not checked.
Compounds:
- gamma-Linolenoyl-[glycerolipid] (MNXM1562540; keggC:C22563), C18H29O*, charge 0, SMILES [*]C(=O)CCCC/C=C\C/C=C\C/C=C\CCCCC
- Ferricytochrome b5 (MNXM726598; keggC:C00996)
- H2O (WATER; mnx:WATER), H2O, charge 0, SMILES [H]O[H]
- Ferrocytochrome b5 (MNXM726616; keggC:C00999)
- O2 (MNXM735438; chebi:15379), O2, charge 0, SMILES O=O
- Linoleoyl-[glycerolipid] (MNXM8846; keggC:C21529), C18H31O*, charge 0, SMILES [*]C(=O)CCCCCCC/C=C\C/C=C\CCCCC

The same reaction in each source database:
- KEGG: Linoleoyl-[glycerolipid] + 2 Ferrocytochrome b5 + Oxygen + 2 H+ <=> gamma-Linolenoyl-[glycerolipid] + 2 Ferricytochrome b5 + 2 H2O

Names: linoleoyl-[glycerolipid],ferrocytochrome b5:oxygen oxidoreductase (6,7-cis-dehydrogenating); acyl-lipid (9-3)-desaturase
EC numbers: 1.14.19.47 (acyl-lipid (9-3)-desaturase)
Source identifiers: KEGG R13059
MetaNetX MNXR199146
